Pathway figure: Model of S
Paper: Light-induced depigmentation in planarians models the pathophysiology of acute porphyrias. Bradford M Stubenhaus, et al. eLife. 2016;5:e14175. PMC4887210, Figure 8

Caption: Body pigment cells produce both porphyrins and ommochrome, using the indicated biosynthetic pathways (black arrows). Together, these molecules confer the normal brown body color, possibly as a result of a physical interaction or joint use as precursors in a downstream biosynthetic step. Porphyrin formation entails PBG deaminase-dependent HMB synthesis; limiting (or absent) expression of downstream enzymes in the heme biosynthesis pathway (grey) leads to non-enzymatic cyclization of HMB to form uroporphyrinogen I, as in the erythroid cells of CEP patients (Discussion). Uroporphyrinogen I is a reduced porphyrin that can undergo spontaneous oxidation to form the potent photosensitizer uroporphyrin I. Intense light exposure causes porphyrin molecules to generate reactive oxygen species (ROS). This has the potential to initiate a positive feedback loop in which ROS drive further uroporphyrinogen I oxidation, leading to oxidative stress and pigment cell death. Starvation accelerates this response, at least partly through induction of ALAS expression and a consequent increase in porphyrin levels.DOI: http://dx.doi.org/10.7554/eLife.14175.023
